# CCR6
Type: protein
Organism: Homo sapiens
Identifier: P51684
Protein name: C-C chemokine receptor type 6

Curated causal relations that act on it:
- CCL20 (C-C motif chemokine 20) up-regulates the activity of CCR6 by binding.
  Evidence (PMID 11035086; Homo sapiens, T-lymphocyte, dendritic cell): Liver and activation-regulated chemokine (LARC), also designated macrophage inflammatory protein-3alpha (MIP-3alpha), Exodus, or CCL20, is a C-C chemokine that attracts immature dendritic cells and memory T lymphocytes, both expressing CCR6. LARC/MIP-3α is exerting its activity through binding to CCR6 (11, 12, 18, 19, 20), which is not shared by any other known chemokine. CCR6 is found to be expressed on immature dendritic cells and memory T lymphocytes as well as on B lymphocytes, in various lymphoid organs, and in pancreas
- hsa-miR-150-5p (microRNA) represses the expression of CCR6 by post transcriptional regulation.
  Evidence (PMID 24385540; Homo sapiens, T-cell lymphoma cell): We show here that miR-150 expression is significantly diminished in all examined T-cell lymphoma subtypes tested, and that it has the potential to inhibit tumor invasion and metastasis by targeting the CCR6 chemokine receptor
- hsa-miR-518a-5p (microRNA) represses the expression of CCR6 by post transcriptional regulation.
  Evidence (PMID 24559209; Homo sapiens, HT-29 cell): MiR-518a-5p functionally interacts with the 3′UTR of CCR6 and down-regulates CCR6 expression in CRC cell lines.